Pathway figure: Adenosine-A2A Receptor Pathway in Cancer Immunotherapy
Paper: Adenosine-A2A Receptor Pathway in Cancer Immunotherapy. Changfa Sun, et al. Front Immunol. 2022;13:837230. PMC8977492, F2
Automatic matches of the figure's words to Homo sapiens gene names (unchecked): CD38, HIF1A, ADA, ADO, IL10
Automatic matches of the figure's words to Mus musculus gene names (unchecked): Cd38, Hif1a, Ada, Ado, Gy, ac, Il1, Il10

Caption: Extracellular adenosine- A2AR signal pathway in tumor and immune cells.
